Automatic matches of the figure's words to Homo sapiens gene names (unchecked): PGD, MT-CO1, PGF

Caption: (A) The prostaglandin E2 synthesis pathway. PGE2 is synthesized in three steps. First, PLA2 isoforms promotes the cleavage of AA from PLs. Then, AA is converted to the unstable intermediate PGH2 by the COXs. In the final step, terminal PGESs isomerize PGH2 into PGE2. Other structurally relatedprostaglandins, such as PGD2, PGF2α, PGI2 and TXA2, are all formed from the common precursor PGH2 by specializedprostaglandin synthases. 15-PGDH degrades PGE2 to the inactive metabolite 15-keto PGE2. MRP4 is a prostaglandin efflux transporter, releasing newly synthesized PGE2 from cells. Extracellular PGE2 is free to bind the prostaglandin E receptors 1, 2, 3 and 4 (EPR1–4), inducing a complex intracellular response leading to increased inflammation and tumor growth. The PGT transports exogenous PGE2 back in to the cytoplasm. Red symbols indicate targets of the PGE2pathway covered in this review and effecting the free extracellular concentration of PGE2. Green symbols indicate therapeutic approaches for decreasing free extracellular PGE2: (i) reduced PGE2 production through direct inhibition or modulated expression of PGES; (ii) inhibition of PGE2 activity by direct targeting of PGE2; (iii) increased PGE2 degradation via induction of 15-PGDH; (iv) reduced release of PGE2 from the cytoplasm by inhibition of MRP4; (v) enhanced re-uptake of PGE2 through induction of PGT; and (vi) reduced sensitivity to free extracellular PGE2 due to down-regulation of EPR4 receptor through inhibition of PGT. (B) This review will focus on patents for mPGES-1 inhibitors and modulators of mPGES-1 expression (3: section titled ‘True inhibitors of mPGES-1’; 4: section titled ‘Methods for targeting mPGES-1’), direct inhibitors of PGE2 activity (5: section titled ‘Methods and compounds targeting free extracellular PGE2 concentration), stimulators of 15-PGDH, and modulators of PGE2 transporters (section 5).15-PGDH: Prostaglandin dehydrogenase; AA: Arachidonic acid; COX: Cyclooxygenase; PGD2: Prostaglandin D2; PGES: PGE2 synthases; PGF2α: Prostaglandin F2α; PGH2: Prostaglandin endoperoxide; PGI2:ProstaglandinI2; PGT: Prostaglandin transporter PL: Phospholipid; PLA2: Phospholipase A2; TXA2:Thromboxane-A2.
Paper: Targeting inflammation: multiple innovative ways to reduce prostaglandin E2. Jessica K Norberg, et al. Pharm Pat Anal. ;2(2):265-288. PMC4028977, F1
Pathway figure: Targeting inflammation: multiple innovative ways to reduce prostaglandin E2
